Organism: Synechococcus sp. (strain JA-2-3B'a(2-13)) (Cyanobacteria bacterium Yellowstone B-Prime)

Sub-pathway: L-tryptophan from chorismate
Step 2 of 5: Anthranilate phosphoribosyltransferase, gene trpD (CYB_0050), UniProt Q2JQ65, EC 2.4.2.18
  N-(5-phospho-beta-D-ribosyl)anthranilate + diphosphate = 5-phospho-alpha-D-ribose 1-diphosphate + anthranilate [RHEA:11768]
  Cofactors: Mg(2+)
  Function: Catalyzes the transfer of the phosphoribosyl group of 5-phosphorylribose-1-pyrophosphate (PRPP) to anthranilate to yield N-(5'-phosphoribosyl)-anthranilate (PRA).
  Evidence for the pathway: by sequence model
Step 3 of 5: N-(5'-phosphoribosyl)anthranilate isomerase, gene trpF (CYB_0194), UniProt Q2JPT2, EC 5.3.1.24
  N-(5-phospho-beta-D-ribosyl)anthranilate = 1-(2-carboxyphenylamino)-1-deoxy-D-ribulose 5-phosphate [RHEA:21540]
  Evidence for the pathway: by sequence model
Step 5 of 5: Tryptophan synthase beta chain, gene trpB (CYB_1508), UniProt Q2JLD7, EC 4.2.1.20
  (1S,2R)-1-C-(indol-3-yl)glycerol 3-phosphate + L-serine = D-glyceraldehyde 3-phosphate + L-tryptophan + H2O [RHEA:10532]
  Cofactors: pyridoxal 5'-phosphate
  Evidence for the pathway: by sequence model

Pathway: L-tryptophan biosynthesis (amino-acid biosynthesis) in Synechococcus sp. (strain JA-2-3B'a(2-13)) (Cyanobacteria bacterium Yellowstone B-Prime).
